Tpbpa (MGI:MGI:98795)
Organism: Mus musculus
Type: Gene Ontology causal activity model

Annotated activities:
- Tpbpa acts causally upstream of or within obsolete cellular response to organic cyclic compound [direct assay: PMID 19289495]
- Tpbpa acts causally upstream of or within JNK cascade [direct assay: PMID 19289495]